Organism: Homo sapiens

Regulation collected from pathway and interaction resources:
1. Binding partners, no direction known: MED8 [HPRD, SPIKE; PMID 16169070, 17145710]; RPL9P7 [HPRD, SPIKE; PMID 16169070, 17145710]

Intercellular roles and location: intracellular

Target: UBALD1
Identifier: Q8TB05
Protein name: UBA-like domain-containing protein 1